aminomalonate + (3R)-hydroxyoctadeca-4,10-dienoyl-[ACP] = 3-oxopresphingofungin + holo-[ACP] + CO2
Rhea reaction RHEA:81151

Left side:
- aminomalonate [aminomalonate(1−)]: CHEBI:58158; formula C3H4NO4, charge -1; SMILES [NH3+]C(C(=O)[O-])C(=O)[O-]
- (3R)-hydroxyoctadeca-4,10-dienoyl-[ACP]: GENERIC:19635; reactive part O-[S-(3R)-hydroxyoctadeca-4,10-dienoylpantetheine-4'-phosphoryl]serine residue (CHEBI:231803)
Right side:
- 3-oxopresphingofungin [3-oxopresphingofungin anion]: CHEBI:231804; formula C20H34NO4, charge -1; SMILES CCCCCCC/C=C/CCCC/C=C/[C@H](O)CC(=O)[C@H](N)C(=O)[O-]
- holo-[ACP]: GENERIC:9685; reactive part O-(pantetheine-4'-phosphoryl)-L-serine residue (CHEBI:64479)
- CO2 [carbon dioxide]: CHEBI:16526; formula CO2, charge 0; SMILES O=C=O
Reaction SMILES (left to right): [NH3+]C(C(=O)[O-])C(=O)[O-].*N[C@@H](COP(=O)([O-])OCC(C)(C)[C@@H](O)C(=O)NCCC(=O)NCCSC(=O)C[C@@H](O)/C=C/CCCC/C=C/CCCCCCC)C(*)=O>>CCCCCCC/C=C/CCCC/C=C/[C@H](O)CC(=O)[C@H](N)C(=O)[O-].*N[C@@H](COP(=O)([O-])OCC(C)(C)[C@@H](O)C(=O)NCCC(=O)NCCS)C(*)=O.O=C=O
Status: approved, chemically balanced.
Cross-references: MetaCyc RXN-24026

Enzymes curated in Swiss-Prot (1 proteins, 1 organisms):
- Aspergillus fumigatus (strain CBS 144.89 / FGSC A1163 / CEA10) (Neosartorya fumigata): sphA, Aminoacyl transferase sphA (B0XZV7; physiological direction left-to-right; experimental; PMID:35023724)

Literature: PMID:35023724
